Automatic matches of the figure's words to Homo sapiens gene names (unchecked): LIFR, STAT3, TYK2, STAT4, LIF, JAK1, JAK3, STAT5B, STAT5A, HRAS, JAK2, NRAS, ARAF, KRAS, RAF1, STAT6, BRAF, MAP2K1, MAPK1, MAPK3, MAP2K2, STAT2, STAT1

Caption: Signal transduction pathways for Ras/Raf-mediated growth inhibition and differentiation. The potential growth-inhibitory signaling by Ras/Raf is depicted. The autocrine-paracrine signaling diverges from the intracellular signaling distal to MEK/ERK. The extracellular pathway mediates its effect through LIF expression and activation of JAK-STAT3.
Paper: The Ras/Raf/MEK/Extracellular Signal-Regulated Kinase Pathway Induces Autocrine-Paracrine Growth Inhibition via the Leukemia Inhibitory Factor/JAK/STAT Pathway. Jong-In Park, et al. Mol Cell Biol. 2003 Jan;23(2):543-554. PMC151536, FIG. 7
Pathway figure: Signal transduction pathways for Ras/Raf-mediated growth inhibition and differentiation
